WHAMM: pathway-derived functional interactions
Reactome functional interaction network. Organism: Homo sapiens.

WHAMM is functionally linked, without direction, to [same complex, shared input] RHOD.